Cancer-associated fibroblast map (part 1 of 2)
Atlas of Cancer Signalling Network. Organism: Homo sapiens.

Cancer Associated Fibroblast Cell map Cancer-associated fibroblasts (CAFs) are key non-immune players in tumor microenvironment which participate in tumor growth and drive metastatic process and local immunosuppression. The CAF map represent molecular interactions involved in the role of CAFs in tumoral microenvironment (TME). The map is divided into 11 functional modules: 'Integrin signaling pathways', 'Motility', 'Matrix regulation', 'Growth factors production', 'Interaction with tumoral cells', 'Markers of fibroblast activation', 'TReg modulators', 'Cytokines and chemokines production', 'Inflammatory signaling pathways', 'Core signaling', 'Growth factors signaling pathways'. The module 'Treg modulation' describes the regulatory T-cell key modulators described in literature, for some of which their specific role is only partially shown in fibroblasts. The map describes 681 chemical species (post-translational modifications of 303 proteins and 87 genes) connected by 581 reactions. The constructions of the map was based on 358 manually curated articles including 50 reviews, the majority of which are dated by the 2010-2016 period.

Steps:
1. MIF + CD74 [Cytosol] => ca_s3581 (MIF:CD74) [Cytosol] (association)
2. MIF inhibits MIGRATION_INTO_THE_TUMOR
3. ERK1/2 [Cytosol] => ERK1/2 {phosphorylated} [Cytosol] (catalysed by ca_s3581 (MIF:CD74) [Cytosol], TNFR1 (RIPK1 {ubiquitinated}:TRADD:TRAF2 {ubiquitinated}:TNF:TNFR1:FADD) [Cytosol], TNFR2 (TNF:TRAF2:TRAF1:TNFR2) [Cytosol], trIL1A, TGFB, MEK1/2 {phosphorylated} [Cytosol])
4. Collagens gene [Cytosol] => Collagens mRNA [Cytosol] (transcription; catalysed by LGALS1 [Cytosol], ca_s1332 (SMAD4:SMAD3 {phosphorylated}) [Cytosol] and ca_s4253 (CREBBP:EP300) [Cytosol], SP1 {active} [Cytosol], ERK1/2 {phosphorylated} [Cytosol], GLI2 {active} [Cytosol], GLI1 {active} [Cytosol]; inhibited by ca_s4250 (STAT1:EP300) [Cytosol])
5. TGFB gene [Cytosol] => TGFB mRNA [Cytosol] (transcription; catalysed by ERK1/2 {phosphorylated} [Cytosol], ca_s1320 (TGFBR2:TGFB:TGFBR1) [Cytosol], HSF1 [Cytosol])
6. ERK1/2 {phosphorylated} [Cytosol] => Fibroblast_proliferation [Cytosol]
7. FGF2 gene [Cytosol] => FGF2 mRNA [Cytosol] (transcription; catalysed by ca_s417 (PDGFR:PDGF) [Cytosol], ca_s1332 (SMAD4:SMAD3 {phosphorylated}) [Cytosol], ERK1/2 {phosphorylated} [Cytosol], p38 {phosphorylated, active} [Cytosol], JNK {phosphorylated, active} [Cytosol])
8. Collagens mRNA [Cytosol] => Collagens [Cytosol] (translation; catalysed by TNC [Cytosol])
9. Collagens [Cytosol] => ECM_REGULATION (catalysed by TGFB)
10. Collagens [Cytosol] => formation of basement membrane [Cytosol]
11. Collagens [Cytosol] => Collagens (transport)
12. Collagens [Cytosol] => Fibrosis
13. ECM_REGULATION => Reactive_stroma
14. ECM_REGULATION => MATRIX_EFFECTS
15. Reactive_stroma => TUMOR_GROWTH
16. Reactive_stroma => TUMOR_INVASION
17. Reactive_stroma => MATRIX_EFFECTS
18. s4295 (ITGA2:ITGB1) {active} [Cytosol] => s4295 (ITGA2:ITGB1) {active} [Cytosol] (catalysed by Collagens; inhibited by s4314 (ITGAV:ITGB5) {active} [Cytosol])
19. s76 (ITGA1:ITGB1) {active} [Cytosol] => s76 (ITGA1:ITGB1) {active} [Cytosol] (catalysed by Collagens; inhibited by s4314 (ITGAV:ITGB5) {active} [Cytosol])
20. s4340 (ITGB1:ITGA11) [Cytosol] => s4340 (ITGB1:ITGA11) [Cytosol] (catalysed by Collagens)
21. ILK [Cytosol] => ILK [Cytosol] (catalysed by s4295 (ITGA2:ITGB1) {active} [Cytosol], PIP3 [Cytosol], s76 (ITGA1:ITGB1) {active} [Cytosol])
22. PTK2 [Cytosol] => PTK2 {phosphorylated} [Cytosol] (catalysed by s4295 (ITGA2:ITGB1) {active} [Cytosol], s76 (ITGA1:ITGB1) {active} [Cytosol], s4311 (ITGB3:ITGAV) {active} [Cytosol], s4314 (ITGAV:ITGB5) {active} [Cytosol], ca_s4171 (PLAUR:PLAU:gp130 {phosphorylated at Y759}:JAK1 {phosphorylated}) [Cytosol])
23. SMAD2 [Cytosol] => SMAD2 {phosphorylated} [Cytosol] (catalysed by ILK [Cytosol], ca_s1320 (TGFBR2:TGFB:TGFBR1) [Cytosol], ZFYVE9 [Cytosol], ROS production [Cytosol])
24. NFkB [Cytosol] => NFkB [Cytosol] (catalysed by ILK [Cytosol], Hypoxia [Cytosol])
25. AKT [Cytosol] => AKT {phosphorylated, active} [Cytosol] (catalysed by ca_s1115 (PDPK1:PIP3) [Cytosol], ILK [Cytosol], ca_s1700 (CDC42:GTP) {active} [Cytosol], ca_s94 (RAC1_2:GTP) {active} [Cytosol])
26. TGFBR2 [Cytosol] => TGFBR2 {ubiquitinated} [Cytosol] (inhibited by ILK [Cytosol])
27. SMAD2 {phosphorylated} [Cytosol] + SMAD4 [Cytosol] => ca_s1360 (SMAD2 {phosphorylated}:SMAD4) [Cytosol] (association; inhibited by SMAD7 [Cytosol])
28. S100A4 gene [Cytosol] => S100A4 mRNA [Cytosol] (transcription; catalysed by ca_s1360 (SMAD2 {phosphorylated}:SMAD4) [Cytosol], ca_s1332 (SMAD4:SMAD3 {phosphorylated}) [Cytosol])
29. ITGA11 gene [Cytosol] => ITGA11 mRNA [Cytosol] (transcription; catalysed by SP1 {active} [Cytosol], ca_s1332 (SMAD4:SMAD3 {phosphorylated}) [Cytosol], ca_s1360 (SMAD2 {phosphorylated}:SMAD4) [Cytosol])
30. POSTN gene [Cytosol] => POSTN mRNA [Cytosol] (transcription; catalysed by ca_s1332 (SMAD4:SMAD3 {phosphorylated}) [Cytosol], ca_s1360 (SMAD2 {phosphorylated}:SMAD4) [Cytosol])
31. NOX4 gene [Cytosol] => NOX4 mRNA [Cytosol] (transcription; catalysed by ca_s1360 (SMAD2 {phosphorylated}:SMAD4) [Cytosol])
32. S100A4 mRNA [Cytosol] => S100A4 [Cytosol] (translation)
33. S100A4 [Cytosol] => FIBROBLAST_MARKERS
34. S100A4 [Cytosol] => IMMUNE_SYSTEME_MODULATION
35. ITGA11 mRNA [Cytosol] => ITGA11 [Cytosol] (translation)
36. ITGB1 [Cytosol] + ITGA11 [Cytosol] => s4340 (ITGB1:ITGA11) [Cytosol] (association)
37. ACTA2 mRNA [Cytosol] => ACTA2 [Cytosol] (translation; catalysed by TGFB, TNC [Cytosol], AKT {phosphorylated, active} [Cytosol], s4340 (ITGB1:ITGA11) [Cytosol])
38. MMP14 gene [Cytosol] => MMP14 mRNA [Cytosol] (transcription; catalysed by NFkB [Cytosol], s4340 (ITGB1:ITGA11) [Cytosol])
39. MMP13 gene [Cytosol] => MMP13 mRNA [Cytosol] (transcription; catalysed by s4340 (ITGB1:ITGA11) [Cytosol])
40. IGF2 gene [Cytosol] => IGF2 mRNA [Cytosol] (transcription; catalysed by s4340 (ITGB1:ITGA11) [Cytosol])
41. LOXL1 gene [Cytosol] => LOXL1 mRNA [Cytosol] (transcription; catalysed by s4340 (ITGB1:ITGA11) [Cytosol])
42. ACTA2 [Cytosol] => MARKERS_OF_FIBROBLAST_ACTIVATION
43. ACTA2 [Cytosol] => ECM_REGULATION
44. ACTA2 [Cytosol] => FIBROBLAST_MARKERS
45. ACTA2 [Cytosol] => Actin cytoskeletal [Cytosol]
46. Actin cytoskeletal [Cytosol] => 2xActin cytoskeletal {active} [Cytosol] (catalysed by CCDC88A {phosphorylated} [Cytosol], ROCK [Cytosol], ca_s94 (RAC1_2:GTP) {active} [Cytosol], CFL1 {active} [Cytosol], Arp2/3 (ACTR2:ACTR3:ARPC2:ARPC1:ARPC3:ARPC4:ARPC5) [Cytosol], CDC42EP3 {active} [Cytosol])
47. 2xActin cytoskeletal {active} [Cytosol] => Actin polymerization [Cytosol]
48. 2xActin cytoskeletal {active} [Cytosol] => Actin cytoskeletal [Cytosol]
49. Actin polymerization [Cytosol] => Actomyosin_contractility
50. Actin polymerization [Cytosol] => Stress_fibrilles_formation [Cytosol]
51. Actomyosin_contractility => TUMOR_INVASION
52. Actomyosin_contractility => MIGRATION_INTO_THE_TUMOR
53. MMP14 mRNA [Cytosol] => MMP14 [Cytosol] (translation)
54. MMP2 [Cytosol] => MMP2 [Cytosol] (catalysed by MMP14 [Cytosol])
55. MMP14 [Cytosol] => MMPs [Cytosol]
56. MMP2 [Cytosol] => MMPs [Cytosol]
57. MMPs [Cytosol] => ECM_REGULATION
58. MMP13 mRNA [Cytosol] => MMP13 [Cytosol] (translation)
59. MMP13 [Cytosol] => MMPs [Cytosol]
60. IGF2 mRNA [Cytosol] => IGF2 [Cytosol] (translation)
61. IGF2 [Cytosol] => GROWTH_FACTORS_PRODUCTION
62. IGF2 [Cytosol] => IGF2 (transport)
63. GROWTH_FACTORS_PRODUCTION => TUMOR_GROWTH
64. IGF1R [Cytosol] => IGF1R {phosphorylated} [Cytosol] (catalysed by IGF2, IGF1; inhibited by IGFBP3, IGFBP4)
65. IGF2 + IGF2R [Cytosol] => ca_s4594 (IGF2R:IGF2) [Cytosol] (association)
66. SHC1 [Cytosol] => SHC1 {phosphorylated} [Cytosol] (catalysed by FGFR1 [Cytosol], ca_s419 (EGFR:ERBB) [Cytosol], IGF1R {phosphorylated} [Cytosol])
67. IRS1 [Cytosol] => IRS1 {phosphorylated} [Cytosol] (catalysed by IGF1R {phosphorylated} [Cytosol])
68. GRB2 [Cytosol] => GRB2 [Cytosol] (catalysed by SHC1 {phosphorylated} [Cytosol], PTPN11 {phosphorylated} [Cytosol], ca_s419 (EGFR:ERBB) [Cytosol], IRS1 {phosphorylated} [Cytosol])
69. GAB1 [Cytosol] => GAB1 {phosphorylated} [Cytosol] (catalysed by GRB2 [Cytosol])
70. SOS [Cytosol] => SOS [Cytosol] (catalysed by GRB2 [Cytosol])
71. PI3KR(p85) [Cytosol] => PI3KR(p85) [Cytosol] (catalysed by ca_s417 (PDGFR:PDGF) [Cytosol], GAB1 {phosphorylated} [Cytosol], ca_s4874 (GAST:CCKBR) [Cytosol]; TLR signaling activates and IFNG inhibits PI3K pathway SYK kinaze directly interacts with PI3K(p85) and activates perforin ??granule movement and polarization via PI3K /RAC1/PAK1/MEK??/ERK pathway ?? Phosphorylated DAP10 directly interacts with regulatory subunit (p85) of PI3K and activates downstream pathway.; PMID 16713974, 11907067, 15536084, 10426994)
72. p110 [Cytosol] => p110 [Cytosol] (catalysed by PI3KR(p85) [Cytosol])
73. PIP2 [Cytosol] => PIP3 [Cytosol] (catalysed by p110 [Cytosol])
74. PDPK1 [Cytosol] + PIP3 [Cytosol] => ca_s1115 (PDPK1:PIP3) [Cytosol] (association)
75. PIP3 [Cytosol] => PIP2 [Cytosol] (catalysed by PTEN [Cytosol])
76. ca_s1703 (CDC42:GDP) [Cytosol] + GTP [Cytosol] => ca_s1700 (CDC42:GTP) {active} [Cytosol] + GDP [Cytosol] (catalysed by PIP3 [Cytosol], SRC {phosphorylated, active} [Cytosol])
77. ca_s94 (GDP:RAC1_2) [Cytosol] + GTP [Cytosol] => ca_s94 (RAC1_2:GTP) {active} [Cytosol] + GDP [Cytosol] (catalysed by PDGF, PIP3 [Cytosol], EGF, SRC {phosphorylated, active} [Cytosol]; PMID:??12094222?? VAV proteins activate RAC1 via induction of GDP/GTP exchange.)
78. MRCK [Cytosol] => MRCK [Cytosol] (catalysed by ca_s1700 (CDC42:GTP) {active} [Cytosol])
79. WASP [Cytosol] => WASP {phosphorylated, active} [Cytosol] (catalysed by ca_s1700 (CDC42:GTP) {active} [Cytosol], ca_s94 (GDP:RAC1_2) [Cytosol])
80. CDC42EP3 {active} [Cytosol] => CDC42EP3 {active} [Cytosol] (catalysed by ca_s1700 (CDC42:GTP) {active} [Cytosol])
81. MRCK [Cytosol] => Microtubule_polymerization [Cytosol]
82. Microtubule_polymerization [Cytosol] => MIGRATION_INTO_THE_TUMOR
83. Arp2/3 (ACTR2:ACTR3:ARPC2:ARPC1:ARPC3:ARPC4:ARPC5) [Cytosol] => Arp2/3 (ACTR2:ACTR3:ARPC2:ARPC1:ARPC3:ARPC4:ARPC5) [Cytosol] (catalysed by WAVE [Cytosol], WASP {phosphorylated, active} [Cytosol])
84. SEPTINS [Cytosol] => Septins_polymerization [Cytosol] (catalysed by CDC42EP3 {active} [Cytosol])
85. CDC42EP3 {active} [Cytosol] => Angiogenesis
86. CDC42EP3 {active} [Cytosol] => TUMOR_GROWTH
87. YAP1 {active} [Cytosol] => YAP1 {active} [Cytosol] (catalysed by CDC42EP3 {active} [Cytosol])
88. Septins_polymerization [Cytosol] => MIGRATION_INTO_THE_TUMOR
89. YAP1 {active} [Cytosol] => Actomyosin_contractility
90. ca_s4556 (RAS:GDP) [Cytosol] + GTP [Cytosol] => ca_s4558 (RAS:GTP) [Cytosol] + GDP [Cytosol] (catalysed by SOS [Cytosol])
91. RAF [Cytosol] => RAF [Cytosol] (catalysed by ca_s4558 (RAS:GTP) [Cytosol])
92. MEK1/2 [Cytosol] => MEK1/2 {phosphorylated} [Cytosol] (catalysed by RAF [Cytosol])
93. ca_s4594 (IGF2R:IGF2) [Cytosol] => (degraded)
94. LOXL1 mRNA [Cytosol] => LOXL1 [Cytosol] (translation)
95. POSTN mRNA [Cytosol] => POSTN [Cytosol] (translation)
96. POSTN [Cytosol] => POSTN (transport)
97. POSTN [Cytosol] => TUMOR_INVASION
98. ITGA5 [Cytosol] + ITGB1 [Cytosol] => s4356 (ITGB1:ITGA5) {active} [Cytosol] (association; catalysed by RAB21 [Cytosol], POSTN)
99. RHOA:GDP [Cytosol] + GTP [Cytosol] => RHOA:GTP {active} [Cytosol] + GDP [Cytosol] (catalysed by s4356 (ITGB1:ITGA5) {active} [Cytosol], TGFB, ca_s4861 (CXCR4:CXCL12) [Cytosol]; inhibited by EGF, ARHGAP35 {phosphorylated} [Cytosol])
100. s4356 (ITGB1:ITGA5) {active} [Cytosol] => s4356 (ITGB1:ITGA5) {active} [Cytosol] (catalysed by FN)
101. ROCK [Cytosol] => ROCK [Cytosol] (catalysed by RHOA:GTP {active} [Cytosol])
102. MYOSIN_II (ELC_MYOSIN_II:RLC_MYOSIN_II:2xMYH) [Cytosol] => MYOSIN_II (RLC_MYOSIN_II {phosphorylated}:2xMYH:ELC_MYOSIN_II) [Cytosol] (catalysed by MLCK {phosphorylated} [Cytosol], ROCK [Cytosol]; possibly catalysed by STAT3 {phosphorylated} [Cytosol])
103. STAT3 [Cytosol] => STAT3 {phosphorylated} [Cytosol] (catalysed by ROCK [Cytosol], ca_s4426 (LIFR:gp130 {phosphorylated at Y759}:JAK1 {phosphorylated}:LIF) [Cytosol], JAK2 {phosphorylated} [Cytosol], JAK2 {phosphorylated}:TYK2 {phosphorylated}:JAK1 {phosphorylated}:IL6R:gp130 {phosphorylated at Y759} [Cytosol])
104. Myosin_Phosphatase (PPP1R12A {active}:PPP1C:M20) {active} [Cytosol] => Myosin_Phosphatase (PPP1R12A {phosphorylated, active}:M20:PPP1C) [Cytosol] (catalysed by ROCK [Cytosol])
105. MYOSIN_II (RLC_MYOSIN_II {phosphorylated}:2xMYH:ELC_MYOSIN_II) [Cytosol] => Actomyosin_contractility
106. MYOSIN_II (RLC_MYOSIN_II {phosphorylated}:2xMYH:ELC_MYOSIN_II) [Cytosol] => MYOSIN_II (ELC_MYOSIN_II:RLC_MYOSIN_II:2xMYH) [Cytosol] (catalysed by Myosin_Phosphatase (PPP1R12A {active}:PPP1C:M20) {active} [Cytosol])
107. CCL2 gene [Cytosol] => CCL2 mRNA [Cytosol] (transcription; catalysed by LGALS1 [Cytosol], STAT3 {phosphorylated} [Cytosol], NFkB [Cytosol])
108. TIMP1 gene [Cytosol] => TIMP1 mRNA [Cytosol] (transcription; catalysed by ca_s1332 (SMAD4:SMAD3 {phosphorylated}) [Cytosol], STAT3 {phosphorylated} [Cytosol], trIL1A)
109. VEGFA gene [Cytosol] => VEGFA mRNA [Cytosol] (transcription; catalysed by STAT3 {phosphorylated} [Cytosol])
110. STAT3 {phosphorylated} [Cytosol] => STAT3 [Cytosol] (catalysed by PTPN6 [Cytosol])
111. CCL2 mRNA [Cytosol] => CCL2 [Cytosol] (translation)
112. CCL2 [Cytosol] => CYTOKINE_CHEMOKINE_PRODUCTION
113. CCL2 [Cytosol] => TUMOR_INVASION
114. CYTOKINE_CHEMOKINE_PRODUCTION => IMMUNE_SYSTEME_MODULATION
115. TIMP1 mRNA [Cytosol] => TIMP1 [Cytosol] (translation)
116. VEGFA mRNA [Cytosol] => VEGFA [Cytosol] (translation)
117. VEGFA [Cytosol] => Reactive_stroma (inhibited by SHH)
118. VEGFA [Cytosol] => Angiogenesis
119. VEGFA [Cytosol] => VEGFA [Treg modulation] (transport)
120. NOX4 mRNA [Cytosol] => NOX4 [Cytosol] (translation)
121. CYBA [Cytosol] + NOX4 [Cytosol] + heme [Cytosol] + POLDIP2 [Cytosol] => NADPH oxidase_4 (POLDIP2:NOX4:CYBA:heme) [Cytosol] (association)
122. O2 [Cytosol] => O2- [Cytosol] (catalysed by NADPH oxidase_4 (POLDIP2:NOX4:CYBA:heme) [Cytosol]; Inhibition of TGF-?? signaling??in vivo??increases CD11b+??cell cytotoxicity via an oxygen radical-dependent mechanism (superoxide?? and H2O2 production) in neutrophils; PMID 19732719)
123. O2- [Cytosol] => H2O2 [Cytosol] (catalysed by SOD2 {active} [Cytosol])
124. O2- [Cytosol] => ROS production [Cytosol]
125. H2O2 [Cytosol] => hydroxyl [Cytosol]
126. H2O2 [Cytosol] => ROS production [Cytosol]
127. hydroxyl [Cytosol] => ROS production [Cytosol]
128. lactate [Cytosol] => lactate (transport; catalysed by SLC16A4 [Cytosol], ROS production [Cytosol])
129. SLC16A4 mRNA [Cytosol] => SLC16A4 [Cytosol] (translation; catalysed by ROS production [Cytosol], HIF1A [Cytosol])
130. ACTA2 gene [Cytosol] => ACTA2 mRNA [Cytosol] (transcription; catalysed by lysophostatidic acid, ca_s1332 (SMAD4:SMAD3 {phosphorylated}) [Cytosol], HGF, GLI1 {active} [Cytosol], GLI2 {active} [Cytosol], ROS production [Cytosol])
131. IL6 mRNA [Cytosol] => IL6 [Cytosol] (translation; catalysed by ROS production [Cytosol])
132. SMAD3 [Cytosol] => SMAD3 {phosphorylated} [Cytosol] (catalysed by ca_s1320 (TGFBR2:TGFB:TGFBR1) [Cytosol], ROS production [Cytosol])
133. CTGF gene [Cytosol] => CTGF mRNA [Cytosol] (transcription; catalysed by ca_s1332 (SMAD4:SMAD3 {phosphorylated}) [Cytosol], ROS production [Cytosol])
134. ROS production [Cytosol] activates Glycolysis [Cytosol]
135. lactate => TUMOR_INVASION
136. IL6 [Cytosol] => Angiogenesis
137. TGFBR1 [Cytosol] + TGFBR2 [Cytosol] + TGFB => ca_s1320 (TGFBR2:TGFB:TGFBR1) [Cytosol] (association; inhibited by FKBP1A [Cytosol], CAV1 [Cytosol]; catalysed by IL6 [Cytosol], WNT7)
138. IL6 [Cytosol] => IL6 [Cytosol] (transport)
139. IL6R:gp130 {phosphorylated at Y759} [Cytosol] + JAK1 {phosphorylated} [Cytosol] + TYK2 {phosphorylated} [Cytosol] + JAK2 {phosphorylated} [Cytosol] => JAK2 {phosphorylated}:TYK2 {phosphorylated}:JAK1 {phosphorylated}:IL6R:gp130 {phosphorylated at Y759} [Cytosol] (association; catalysed by IL6 [Cytosol], OSM)
140. IL6 [Cytosol] => TUMOR_INVASION
141. EGF gene [Cytosol] => EGF mRNA [Cytosol] (transcription; catalysed by ca_s1320 (TGFBR2:TGFB:TGFBR1) [Cytosol])
142. EGF mRNA [Cytosol] => EGF [Cytosol] (translation)
143. EGF [Cytosol] => GROWTH_FACTORS_PRODUCTION
144. EGF [Cytosol] => EGF (transport)
145. EGFR [Cytosol] + ERBB [Cytosol] => ca_s419 (EGFR:ERBB) [Cytosol] (association; catalysed by EGF, AREG, CTGF [Cytosol]; inhibited by CAV1 [Cytosol])
146. TGFB and EGF catalyses Fibroblast_proliferation [Cytosol]
147. PLAU gene [Cytosol] => PLAU mRNA [Cytosol] (transcription; catalysed by EGF, FGF2)
148. ca_s419 (EGFR:ERBB) [Cytosol] => Fibroblast_proliferation [Cytosol]
149. PLAU mRNA [Cytosol] => proPLAU [Cytosol] (translation)
150. proPLAU [Cytosol] => proPLAU (transport)
151. proPLAU => PLAU (inhibited by SERPINE1; catalysed by Plasmin)
152. PLG => Plasmin (inhibited by SERPINE1; catalysed by PLAU)
153. ITGB1 gene [Cytosol] => ITGB1 mRNA [Cytosol] (transcription; inhibited by PLAU)
154. PLAU + ca_s4171 (gp130 {phosphorylated at Y759}:PLAUR) [Cytosol] + JAK1 {phosphorylated} [Cytosol] => ca_s4171 (PLAUR:PLAU:gp130 {phosphorylated at Y759}:JAK1 {phosphorylated}) [Cytosol] (association; catalysed by FAP [Cytosol])
155. Plasmin => Matrix degradation
156. Matrix degradation => MATRIX_EFFECTS
157. ITGB1 mRNA [Cytosol] => ITGB1 [Cytosol] (translation)
158. ITGB1 [Cytosol] + ITGA2 [Cytosol] => s4295 (ITGA2:ITGB1) {active} [Cytosol] (association)
159. ITGA1 [Cytosol] + ITGB1 [Cytosol] => s76 (ITGA1:ITGB1) {active} [Cytosol] (association)
160. ITGA3 [Cytosol] + ITGB1 [Cytosol] => s4358 (ITGB1:ITGA3) {active} [Cytosol] (association)
161. s76 (ITGA1:ITGB1) {active} [Cytosol] => FIBROBLAST_MARKERS
162. s4358 (ITGB1:ITGA3) {active} [Cytosol] => s4358 (ITGB1:ITGA3) {active} [Cytosol] (catalysed by LAMININS (LAMA:LAMB:LAMC))
163. ITGB5 [Cytosol] => ITGB5 {ubiquitinated} [Cytosol] (catalysed by ca_s4171 (PLAUR:PLAU:gp130 {phosphorylated at Y759}:JAK1 {phosphorylated}) [Cytosol])
164. ITGB5 {ubiquitinated} [Cytosol] => (degraded)
165. SMAD3 {phosphorylated} [Cytosol] + SMAD4 [Cytosol] => ca_s1332 (SMAD4:SMAD3 {phosphorylated}) [Cytosol] (association; inhibited by SMAD7 [Cytosol])
166. FAP gene [Cytosol] => FAP mRNA [Cytosol] (transcription; catalysed by LGALS1 [Cytosol], ca_s1332 (SMAD4:SMAD3 {phosphorylated}) [Cytosol], HGF)
167. TNC gene [Cytosol] => TNC mRNA [Cytosol] (transcription; catalysed by ca_s1332 (SMAD4:SMAD3 {phosphorylated}) [Cytosol], SP1 {active} [Cytosol], ETS1 {active} [Cytosol])
168. ITGB5 gene [Cytosol] => ITGB5 mRNA [Cytosol] (transcription; catalysed by SP1 {active} [Cytosol], ca_s1332 (SMAD4:SMAD3 {phosphorylated}) [Cytosol])
169. SPP1 [Cytosol] => SP1 {active} [Cytosol] (catalysed by ca_s1332 (SMAD4:SMAD3 {phosphorylated}) [Cytosol])
170. ETS1 {active} [Cytosol] => ETS1 {active} [Cytosol] (catalysed by ca_s1332 (SMAD4:SMAD3 {phosphorylated}) [Cytosol])
171. LOX gene [Cytosol] => LOX mRNA [Cytosol] (transcription; catalysed by ca_s1332 (SMAD4:SMAD3 {phosphorylated}) [Cytosol])
172. GLI1 gene [Cytosol] => GLI1 mRNA [Cytosol] (transcription; catalysed by SMO {active} [Cytosol], ca_s1332 (SMAD4:SMAD3 {phosphorylated}) [Cytosol])
173. GLI2 gene [Cytosol] => GLI2 mRNA [Cytosol] (transcription; catalysed by SMO {active} [Cytosol], ca_s1332 (SMAD4:SMAD3 {phosphorylated}) [Cytosol])
174. FAP mRNA [Cytosol] => FAP [Cytosol] (translation)
175. FAP [Cytosol] => MARKERS_OF_FIBROBLAST_ACTIVATION
176. FAP [Cytosol] => FIBROBLAST_MARKERS
177. FAP [Cytosol] => ECM_REGULATION
178. FAP [Cytosol] => TUMOR_GROWTH
179. FAP [Cytosol] => FAP [Cytosol] (transport)
180. TNC mRNA [Cytosol] => TNC [Cytosol] (translation)
181. TNC [Cytosol] => MARKERS_OF_FIBROBLAST_ACTIVATION
182. TNC [Cytosol] => Fibrosis
183. Fibrosis => MATRIX_EFFECTS
184. ITGB5 mRNA [Cytosol] => ITGB5 [Cytosol] (translation)
185. ITGAV [Cytosol] + ITGB5 [Cytosol] => s4314 (ITGAV:ITGB5) {active} [Cytosol] (association)
186. s4314 (ITGAV:ITGB5) {active} [Cytosol] => s4314 (ITGAV:ITGB5) {active} [Cytosol] (catalysed by FN, VTN)
187. Large_Latent_Complex (LTBP:LAP:TGFB) => TGFB + LAP + LTBP (dissociation; catalysed by s4311 (ITGB3:ITGAV) {active} [Cytosol], s4314 (ITGAV:ITGB5) {active} [Cytosol], s4329 (ITGB6:ITGAV) [Cytosol])
188. FN [Cytosol] => ECM_REGULATION (catalysed by TGFB)
189. SERPINE1 gene [Cytosol] => SERPINE1 mRNA [Cytosol] (transcription; catalysed by ca_s53 (YAP1:WWTR1) [Cytosol] and TGFB)
190. TGFB => ECM_REGULATION
191. IL6 gene [Cytosol] => IL6 mRNA [Cytosol] (transcription; catalysed by trIL1A, NFkB [Cytosol], TGFB, ca_s4162 (PTGER2:PGE2) [Cytosol])
192. CCL5 gene [Cytosol] => CCL5 mRNA [Cytosol] (transcription; catalysed by TGFB)
193. SMAD3 mRNA [Cytosol] => SMAD3 [Cytosol] (translation; catalysed by TGFB)
194. TGFB => MIGRATION_INTO_THE_TUMOR
195. p38 [Cytosol] => p38 {phosphorylated, active} [Cytosol] (catalysed by TNF, TGFB; IL10-induced p38 phosphorylation. SHIP inhibit MAPKp38 activation and prevent MKNK1 phosphorylation by inhibiting the p38MAPK pathway downstream of IL10. IL13 induces p38 MAPK phosphorilation and activation, p38 MAPK participates in arginase activation??downstream of IL13. HMGB1 induces activation (phosphorylation) of p38 via TLR4. TLR signaling can induces STAT1 phosphorylation via p38 and potentiate IFNG signaling. TLR2 activates (induces phosphorylation of) ERKs, JNKs, and p38 rapidly and transiently in control macrophages. This activation is inhibited by IFNG signaling. Both TNFR1 and TNFR2 signaling pathways are needed for activation of p38 MAPK.; PMID 11875494, 20435894, 10925299, 23508573, 12811837, 16713974, 11438547, 24378531)
196. SMAD4 mRNA [Cytosol] => SMAD4 [Cytosol] (translation; catalysed by TGFB)
197. MIR21 gene [Cytosol] => MIR21 [Cytosol] (transcription; catalysed by TGFB)
198. CXCL12 gene [Cytosol] => CXCL12 mRNA [Cytosol] (transcription; catalysed by TGFB, HGF, HIF1A [Cytosol], HSF1 [Cytosol]; inhibited by JUND [Cytosol])
199. BMP4 gene [Cytosol] => BMP4 mRNA [Cytosol] (transcription; catalysed by TGFB)
200. CXCL7 gene [Cytosol] => CXCL7 mRNA [Cytosol] (transcription; catalysed by TGFB)
201. CXCL5 gene [Cytosol] => CXCL5 mRNA [Cytosol] (transcription; catalysed by TGFB)
202. IL6R gene [Cytosol] => IL6R mRNA [Cytosol] (translation; catalysed by TGFB)
203. gp130 gene [Cytosol] => gp130 mRNA [Cytosol] (transcription; catalysed by TGFB)
204. EGR1 {active} [Cytosol] => EGR1 {active} [Cytosol] (catalysed by TGFB)
205. ILK mRNA [Cytosol] => ILK [Cytosol] (translation; catalysed by TGFB)
206. LIF gene [Cytosol] => LIF mRNA [Cytosol] (transcription; catalysed by TGFB, TNF, trIL1A; HMC:TUMOR_PROMOTING_INFLAMMATION HMC:ACTIVATING_INVASION_AND_METASTASIS CASCADE:LIF The structure of receptors of IL6 like cytokines; PMID 22595692)
207. IL11 gene [Cytosol] => IL11 mRNA [Cytosol] (transcription; catalysed by TGFB and trIL1A)
208. PDGFR gene [Cytosol] => PDGFR mRNA [Cytosol] (transcription; catalysed by LIF, TGFB)
209. P4HTM gene [Cytosol] => P4HTM mRNA [Cytosol] (transcription; catalysed by TGFB)
210. IGF1 gene [Cytosol] => IGF1 mRNA [Cytosol] (transcription; catalysed by TGFB)
211. CAV1 [Cytosol] => (degraded) (catalysed by HIF1A [Cytosol], NFkB [Cytosol], TGFB)
212. CAV1 mRNA [Cytosol] => CAV1 [Cytosol] (translation; inhibited by Hypoxia [Cytosol], TGFB; catalysed by TFAM [Cytosol])
213. PDGF gene [Cytosol] => PDGF mRNA [Cytosol] (transcription; catalysed by TGFB)
214. IQGAP1 [Cytosol] + TGFBR2 [Cytosol] => ca_s4886 (IQGAP1:TGFBR2) [Cytosol] (association; catalysed by TGFB)
215. GPT2 gene [Cytosol] => GPT2 mRNA [Cytosol] (transcription; catalysed by TGFB, PDGF)
216. MIR424 gene [Cytosol] => MIR424 [Cytosol] (transcription; catalysed by TGFB)
217. SERPINE1 mRNA [Cytosol] => SERPINE1 [Cytosol] (translation)
218. SERPINE1 [Cytosol] => SERPINE1 (transport)
219. SERPINE1 => Fibrosis
220. MIR149 [Cytosol] + IL6 mRNA [Cytosol] => ca_s4820 (MIR149:IL6 mRNA) [Cytosol] (association)
221. ca_s4820 (MIR149:IL6 mRNA) [Cytosol] => (degraded)
222. CCL5 mRNA [Cytosol] => CCL5 [Cytosol] (translation)
223. MIR214 [Cytosol] + CCL5 mRNA [Cytosol] => ca_s4604 (CCL5 mRNA:MIR214) [Cytosol] (association)
224. CCL5 [Cytosol] => CYTOKINE_CHEMOKINE_PRODUCTION
225. CCL5 [Cytosol] => CCL5 [Treg modulation] (transport)
226. ca_s4604 (CCL5 mRNA:MIR214) [Cytosol] => (degraded)
227. SMAD3 [Cytosol] + SMAD7 [Cytosol] => ca_s4217 (SMAD3:SMAD7) [Cytosol] (association)
228. SERPINF1 gene [Cytosol] => SERPINF1 mRNA [Cytosol] (transcription; inhibited by p38 {phosphorylated, active} [Cytosol], JNK {phosphorylated, active} [Cytosol])
229. SERPINF1 mRNA [Cytosol] => SERPINF1 [Cytosol] (translation; catalysed by SERPINF1)
230. SERPINF1 [Cytosol] => SERPINF1 (transport)
231. MIR21 [Cytosol] + SMAD7 mRNA [Cytosol] => ca_s4210 (SMAD7 mRNA:MIR21) [Cytosol] (association)
232. ca_s4210 (SMAD7 mRNA:MIR21) [Cytosol] => (degraded)
233. CXCL12 mRNA [Cytosol] => CXCL12 [Cytosol] (translation)
234. CXCL12 [Cytosol] => Angiogenesis
235. CXCL12 [Cytosol] => CYTOKINE_CHEMOKINE_PRODUCTION
236. CXCL12 [Cytosol] => TUMOR_GROWTH
237. CXCL12 [Cytosol] => CXCL12 (transport)
238. CXCL12 [Cytosol] => CXCL12 [Treg modulation]
239. CXCL12 + CXCR4 [Cytosol] => ca_s4861 (CXCR4:CXCL12) [Cytosol] (association)
240. BMP4 mRNA [Cytosol] => BMP4 [Cytosol] (translation)
241. CXCL7 mRNA [Cytosol] => CXCL7 [Cytosol] (translation)
242. CXCL7 [Cytosol] => CYTOKINE_CHEMOKINE_PRODUCTION
243. CXCL5 mRNA [Cytosol] => CXCL5 [Cytosol] (translation)
244. IL6R mRNA [Cytosol] => IL6R [Cytosol] (translation)
245. gp130 [Cytosol] + IL6R [Cytosol] => IL6R:gp130 {phosphorylated at Y759} [Cytosol] (association)
246. gp130 mRNA [Cytosol] => gp130 [Cytosol] (translation)
247. gp130 [Cytosol] + LIFR [Cytosol] => ca_s4426 (LIFR:gp130 {phosphorylated at Y759}) [Cytosol] (association)
248. gp130 [Cytosol] + PLAUR [Cytosol] => ca_s4171 (gp130 {phosphorylated at Y759}:PLAUR) [Cytosol] (association)
249. JAK1 {phosphorylated} [Cytosol] + ca_s4426 (LIFR:gp130 {phosphorylated at Y759}) [Cytosol] + LIF => ca_s4426 (LIFR:gp130 {phosphorylated at Y759}:JAK1 {phosphorylated}:LIF) [Cytosol] (association)
250. EP300 gene [Cytosol] => EP300 mRNA [Cytosol] (transcription; catalysed by EGR1 {active} [Cytosol])
251. EP300 mRNA [Cytosol] => EP300 [Cytosol] (translation)
252. EP300 [Cytosol] + STAT1 {phosphorylated} [Cytosol] => ca_s4250 (STAT1:EP300) [Cytosol] (association; catalysed by 2xIFNG)
253. CREBBP [Cytosol] + EP300 [Cytosol] => ca_s4253 (CREBBP:EP300) [Cytosol] (association)
254. LIF mRNA [Cytosol] => LIF [Cytosol] (translation)
255. LIF [Cytosol] => Actomyosin_contractility
256. LIF [Cytosol] => LIF (transport)
257. IL11 mRNA [Cytosol] => IL11 [Cytosol] (translation)
258. IL11 [Cytosol] => CYTOKINE_CHEMOKINE_PRODUCTION
259. IL11 [Cytosol] => TUMOR_INVASION
260. PDGFR mRNA [Cytosol] => PDGFR [Cytosol] (translation)
261. PDGFR [Cytosol] => MARKERS_OF_FIBROBLAST_ACTIVATION
262. PDGF + PDGFR [Cytosol] => ca_s417 (PDGFR:PDGF) [Cytosol] (association)
263. SPP1 gene [Cytosol] => SPP1 mRNA [Cytosol] (transcription; catalysed by ca_s417 (PDGFR:PDGF) [Cytosol])
264. FGF7 gene [Cytosol] => FGF7 mRNA [Cytosol] (transcription; catalysed by ca_s417 (PDGFR:PDGF) [Cytosol])
265. STC1 gene [Cytosol] => STC1 mRNA [Cytosol] (transcription; catalysed by ca_s417 (PDGFR:PDGF) [Cytosol])
266. SPP1 mRNA [Cytosol] => SPP1 [Cytosol] (translation)
267. SPP1 [Cytosol] => TUMOR_GROWTH
268. SPP1 [Cytosol] => Angiogenesis
269. FGF7 mRNA [Cytosol] => FGF7 [Cytosol] (translation)
270. FGF7 [Cytosol] => GROWTH_FACTORS_PRODUCTION
271. STC1 mRNA [Cytosol] => STC1 [Cytosol] (translation)
272. STC1 [Cytosol] => TUMOR_INVASION
273. P4HTM mRNA [Cytosol] => P4HTM [Cytosol] (translation)
274. IGF1 mRNA [Cytosol] => IGF1 [Cytosol] (translation)
275. IGF1 [Cytosol] => IGF1 (transport)
276. SRC [Cytosol] => SRC {phosphorylated, active} [Cytosol] (catalysed by PTK2 {phosphorylated} [Cytosol]; inhibited by CAV1 [Cytosol])
277. CAV1 [Cytosol] => MARKERS_OF_FIBROBLAST_ACTIVATION
278. MIR31 gene [Cytosol] => MIR31 [Cytosol] (transcription; inhibited by CAV1 [Cytosol])
279. CAV1 [Cytosol] => NEGATIVE_REGULATORS OF_CAF [Cytosol]
280. CAV1 [Cytosol] inhibits ROS production [Cytosol]
281. JAK2 [Cytosol] => JAK2 {phosphorylated} [Cytosol] (catalysed by SRC {phosphorylated, active} [Cytosol])
282. ARHGAP35 [Cytosol] => ARHGAP35 {phosphorylated} [Cytosol] (catalysed by SRC {phosphorylated, active} [Cytosol])
283. MIR31 [Cytosol] + SATB2 mRNA [Cytosol] => ca_s4586 (SATB2 mRNA:MIR31) [Cytosol] (association)
284. MIR31 [Cytosol] => NEGATIVE_REGULATORS OF_CAF [Cytosol]
285. ca_s4586 (SATB2 mRNA:MIR31) [Cytosol] => (degraded)
286. PDGF mRNA [Cytosol] => PDGF [Cytosol] (translation)
287. PDGF [Cytosol] => PDGF (transport)
288. PDGF [Cytosol] => Angiogenesis
289. PDGF [Cytosol] => GROWTH_FACTORS_PRODUCTION
290. FGF2 [Cytosol] => FGF2 (transport; catalysed by PDGF)
291. PDGF => MIGRATION_INTO_THE_TUMOR
292. HGF gene [Cytosol] => HGF mRNA [Cytosol] (transcription; catalysed by trIL1B, PDGF, FGF1, FGF4, FGF2)
293. FGFR1 [Cytosol] => FGFR1 [Cytosol] (catalysed by FGF1, FGF2, FGF4, FGF3)
294. FRS2 [Cytosol] => FRS2 {phosphorylated, active} [Cytosol] (catalysed by FGFR1 [Cytosol])
295. PTPN11 [Cytosol] => PTPN11 {phosphorylated} [Cytosol] (catalysed by FRS2 {phosphorylated, active} [Cytosol])
296. FRS2 {phosphorylated, active} [Cytosol] => MIGRATION_INTO_THE_TUMOR
297. HGF mRNA [Cytosol] => HGF [Cytosol] (translation)
298. HGF [Cytosol] => GROWTH_FACTORS_PRODUCTION
299. HGF [Cytosol] => HGF (transport)
300. HGF + MET [Cytosol] => ca_s4530 (HGF:MET {phosphorylated}) [Cytosol] (association)
301. ca_s4530 (HGF:MET {phosphorylated}) [Cytosol] => Fibroblast_proliferation [Cytosol]